A drug

[Properties]
Formula: C20H23N. HCl
Exact mass: 313.1597
Mol weight: 313.86

[Efficacy]
Antidepressant

[Diseases]
Depression

[Targets]
SLC6A4 (HTT)
SLC6A2 (NAT1)

[Pathways of the targets]
Synaptic vesicle cycle (hsa04721)
Serotonergic synapse (hsa04726)

[Metabolism]
Enzyme: CYP2D6; CYP1A2, CYP3A4, CYP2C19

[Class]
Neuropsychiatric agent
DG01730  Non-selective monoamine reuptake inhibitor
DG01728  Tricyclic antidepressant
Metabolizing enzyme substrate
DG01892  CYP1A2 substrate
DG01639  CYP2C19 substrate
DG01644  CYP2D6 substrate
DG01633  CYP3A/CYP3A4 substrate
DG02913  CYP3A4 substrate

This drug is Amitriptyline hydrochloride (JP19/USP).
KEGG drug D00809
Also called: Elavil (TN)

[Products]
AMITRIPTYLINE HCL (Advanced Rx Pharmacy of Tennessee), AMITRIPTYLINE HCL (Direct_Rx), AMITRIPTYLINE HCL (Direct_Rx), AMITRIPTYLINE HCL (Direct_Rx), AMITRIPTYLINE HCL (Direct_Rx), AMITRIPTYLINE HCL (Direct_Rx), AMITRIPTYLINE HCL (Direct_Rx), AMITRIPTYLINE HCL (Direct_rx), AMITRIPTYLINE HYDROCHLORIDE (A-S Medication Solutions), AMITRIPTYLINE HYDROCHLORIDE (A-S Medication Solutions), AMITRIPTYLINE HYDROCHLORIDE (A-S Medication Solutions), AMITRIPTYLINE HYDROCHLORIDE (A-S Medication Solutions), AMITRIPTYLINE HYDROCHLORIDE (A-S Medication Solutions), AMITRIPTYLINE HYDROCHLORIDE (A-S Medication Solutions), AMITRIPTYLINE HYDROCHLORIDE (A-S Medication Solutions), AMITRIPTYLINE HYDROCHLORIDE (A-S Medication Solutions), AMITRIPTYLINE HYDROCHLORIDE (A-S Medication Solutions), AMITRIPTYLINE HYDROCHLORIDE (A-S Medication Solutions), AMITRIPTYLINE HYDROCHLORIDE (A-S Medication Solutions), AMITRIPTYLINE HYDROCHLORIDE (A-S Medication Solutions), AMITRIPTYLINE HYDROCHLORIDE (A-S Medication Solutions), AMITRIPTYLINE HYDROCHLORIDE (A-S Medication Solutions), AMITRIPTYLINE HYDROCHLORIDE (A-S Medication Solutions), AMITRIPTYLINE HYDROCHLORIDE (A-S Medication Solutions), AMITRIPTYLINE HYDROCHLORIDE (A-S Medication Solutions), AMITRIPTYLINE HYDROCHLORIDE (Accord Healthcare), AMITRIPTYLINE HYDROCHLORIDE (Advagen Pharma), AMITRIPTYLINE HYDROCHLORIDE (Advanced Rx Pharmacy of Tennessee), AMITRIPTYLINE HYDROCHLORIDE (Advanced Rx Pharmacy of Tennessee), AMITRIPTYLINE HYDROCHLORIDE (Advanced Rx of Tennessee), AMITRIPTYLINE HYDROCHLORIDE (Advanced Rx of Tennessee), AMITRIPTYLINE HYDROCHLORIDE (Advanced Rx of Tennessee), AMITRIPTYLINE HYDROCHLORIDE (Advanced Rx of Tennessee), AMITRIPTYLINE HYDROCHLORIDE (AiPing Pharmaceutical), AMITRIPTYLINE HYDROCHLORIDE (American Health Packaging), AMITRIPTYLINE HYDROCHLORIDE (Aphena Pharma Solutions - Tennessee), AMITRIPTYLINE HYDROCHLORIDE (Aphena Pharma Solutions - Tennessee), AMITRIPTYLINE HYDROCHLORIDE (Aphena Pharma Solutions - Tennessee), AMITRIPTYLINE HYDROCHLORIDE (Asclemed USA), AMITRIPTYLINE HYDROCHLORIDE (Aurobindo Pharma Limited), AMITRIPTYLINE HYDROCHLORIDE (AvPAK), AMITRIPTYLINE HYDROCHLORIDE (AvPAK), AMITRIPTYLINE HYDROCHLORIDE (Bryant Ranch Prepack), AMITRIPTYLINE HYDROCHLORIDE (Bryant Ranch Prepack), AMITRIPTYLINE HYDROCHLORIDE (Bryant Ranch Prepack), AMITRIPTYLINE HYDROCHLORIDE (Bryant Ranch Prepack), AMITRIPTYLINE HYDROCHLORIDE (Bryant Ranch Prepack), AMITRIPTYLINE HYDROCHLORIDE (Bryant Ranch Prepack), AMITRIPTYLINE HYDROCHLORIDE (Bryant Ranch Prepack), AMITRIPTYLINE HYDROCHLORIDE (Bryant Ranch Prepack), AMITRIPTYLINE HYDROCHLORIDE (Bryant Ranch Prepack), AMITRIPTYLINE HYDROCHLORIDE (Bryant Ranch Prepack), AMITRIPTYLINE HYDROCHLORIDE (Bryant Ranch Prepack), AMITRIPTYLINE HYDROCHLORIDE (Bryant Ranch Prepack), AMITRIPTYLINE HYDROCHLORIDE (Bryant Ranch Prepack), AMITRIPTYLINE HYDROCHLORIDE (Bryant Ranch Prepack), AMITRIPTYLINE HYDROCHLORIDE (Bryant Ranch Prepack), AMITRIPTYLINE HYDROCHLORIDE (Bryant Ranch Prepack), AMITRIPTYLINE HYDROCHLORIDE (Bryant Ranch Prepack), AMITRIPTYLINE HYDROCHLORIDE (Centaur Pharmaceuticals Private Limited), AMITRIPTYLINE HYDROCHLORIDE (Coupler LLC), AMITRIPTYLINE HYDROCHLORIDE (Coupler LLC), AMITRIPTYLINE HYDROCHLORIDE (Coupler LLC), AMITRIPTYLINE HYDROCHLORIDE (Coupler LLC), AMITRIPTYLINE HYDROCHLORIDE (Coupler LLC), AMITRIPTYLINE HYDROCHLORIDE (Coupler LLC), AMITRIPTYLINE HYDROCHLORIDE (Golden State Medical Supply), AMITRIPTYLINE HYDROCHLORIDE (Lifestar Pharma LLC), AMITRIPTYLINE HYDROCHLORIDE (Major Pharmaceuticals), AMITRIPTYLINE HYDROCHLORIDE (Northstar Rx LLC.), AMITRIPTYLINE HYDROCHLORIDE (Northwind Health Company), AMITRIPTYLINE HYDROCHLORIDE (Northwind Health Company), AMITRIPTYLINE HYDROCHLORIDE (Northwind Health Company), AMITRIPTYLINE HYDROCHLORIDE (Northwind Health Company), AMITRIPTYLINE HYDROCHLORIDE (Northwind Health Company), AMITRIPTYLINE HYDROCHLORIDE (Northwind Health Company), AMITRIPTYLINE HYDROCHLORIDE (Northwind Health Company), AMITRIPTYLINE HYDROCHLORIDE (NuCare Pharmaceuticals), AMITRIPTYLINE HYDROCHLORIDE (NuCare Pharmaceuticals), AMITRIPTYLINE HYDROCHLORIDE (NuCare Pharmaceuticals), AMITRIPTYLINE HYDROCHLORIDE (NuCare Pharmaceuticals), AMITRIPTYLINE HYDROCHLORIDE (PD-Rx Pharmaceuticals), AMITRIPTYLINE HYDROCHLORIDE (PD-Rx Pharmaceuticals), AMITRIPTYLINE HYDROCHLORIDE (PD-Rx Pharmaceuticals), AMITRIPTYLINE HYDROCHLORIDE (Preferred Pharmaceuticals), AMITRIPTYLINE HYDROCHLORIDE (Preferred Pharmaceuticals), AMITRIPTYLINE HYDROCHLORIDE (Preferred Pharmaceuticals), AMITRIPTYLINE HYDROCHLORIDE (Preferred Pharmaceuticals), AMITRIPTYLINE HYDROCHLORIDE (Preferred Pharmaceuticals), AMITRIPTYLINE HYDROCHLORIDE (Preferred Pharmaceuticals), AMITRIPTYLINE HYDROCHLORIDE (Preferred Pharmaceuticals), AMITRIPTYLINE HYDROCHLORIDE (Preferred Pharmaceuticals), AMITRIPTYLINE HYDROCHLORIDE (Preferred Pharmaceuticals), AMITRIPTYLINE HYDROCHLORIDE (Proficient Rx LP), AMITRIPTYLINE HYDROCHLORIDE (Proficient Rx LP), AMITRIPTYLINE HYDROCHLORIDE (Proficient Rx LP), AMITRIPTYLINE HYDROCHLORIDE (Proficient Rx LP), AMITRIPTYLINE HYDROCHLORIDE (Proficient Rx LP), AMITRIPTYLINE HYDROCHLORIDE (REMEDYREPACK), AMITRIPTYLINE HYDROCHLORIDE (REMEDYREPACK), AMITRIPTYLINE HYDROCHLORIDE (REMEDYREPACK), AMITRIPTYLINE HYDROCHLORIDE (REMEDYREPACK), AMITRIPTYLINE HYDROCHLORIDE (REMEDYREPACK), AMITRIPTYLINE HYDROCHLORIDE (REMEDYREPACK), AMITRIPTYLINE HYDROCHLORIDE (REMEDYREPACK), AMITRIPTYLINE HYDROCHLORIDE (REMEDYREPACK), AMITRIPTYLINE HYDROCHLORIDE (REMEDYREPACK), AMITRIPTYLINE HYDROCHLORIDE (REMEDYREPACK), AMITRIPTYLINE HYDROCHLORIDE (REMEDYREPACK), AMITRIPTYLINE HYDROCHLORIDE (Rising Pharma Holdings), AMITRIPTYLINE HYDROCHLORIDE (ST. MARY'S MEDICAL PARK PHARMACY), AMITRIPTYLINE HYDROCHLORIDE (ST. MARY'S MEDICAL PARK PHARMACY), AMITRIPTYLINE HYDROCHLORIDE (ST. MARY'S MEDICAL PARK PHARMACY), AMITRIPTYLINE HYDROCHLORIDE (Sandoz), AMITRIPTYLINE HYDROCHLORIDE (St. Mary's Medical Park Pharmacy), AMITRIPTYLINE HYDROCHLORIDE (St. Mary's Medical Park Pharmacy), AMITRIPTYLINE HYDROCHLORIDE (St. Mary's Medical Park Pharmacy), AMITRIPTYLINE HYDROCHLORIDE (Sun Pharmaceutical Industries), AMITRIPTYLINE HYDROCHLORIDE (Unichem Pharmaceuticals (USA)), AMITRIPTYLINE HYDROCHLORIDE (Westminster Pharmaceuticals), AMITRIPTYLINE HYDROCHLORIDE (Zydus Lifesciences Limited), AMITRIPTYLINE HYDROCHLORIDE (Zydus Pharmaceuticals USA)

[Classification]
Anatomical Therapeutic Chemical (ATC) classification > N NERVOUS SYSTEM > N06 PSYCHOANALEPTICS > N06A ANTIDEPRESSANTS > N06AA Non-selective monoamine reuptake inhibitors > N06AA09 Amitriptyline
USP drug classification > Antidepressants > Tricyclics > Amitriptyline
Therapeutic category of drugs in Japan > 1  Agents affecting nervous system and sensory organs > 11  Agents affecting central nervous system > 117  Psychotropics > 1179  Others
Drug groups > Neuropsychiatric agent > DG01730  Non-selective monoamine reuptake inhibitor > DG00934  Amitriptyline
Drug groups > Neuropsychiatric agent > DG01728  Tricyclic antidepressant > DG00934  Amitriptyline
Drug groups > Metabolizing enzyme substrate > DG01892  CYP1A2 substrate > DG00934  Amitriptyline
Drug groups > Metabolizing enzyme substrate > DG01639  CYP2C19 substrate > DG00934  Amitriptyline
Drug groups > Metabolizing enzyme substrate > DG01644  CYP2D6 substrate > DG00934  Amitriptyline
Drug groups > Metabolizing enzyme substrate > DG01633  CYP3A/CYP3A4 substrate > DG02913  CYP3A4 substrate > DG00934  Amitriptyline
Target-based classification of drugs > Transporters > Solute carrier family > SLC6 > SLC6A2 (NAT1)
Target-based classification of drugs > Transporters > Solute carrier family > SLC6 > SLC6A4 (HTT)
Drugs listed in the Japanese Pharmacopoeia > Chemicals
Drug metabolizing enzymes and transporters [br08309.html] > Drug metabolizing enzymes
Pharmacogenomic biomarkers [br08341.html] > Polymorphisms and mutations affecting drug response

[Comment]
Therapeutic category: 1179
ATC code: N06AA09
Chemical structure group: DG00934
Product (DG00934): D00809<JP/US>
Product (mixture): D10207<US> D10294<US>

[Cross-references]
CAS: 549-18-8
PubChem: 7847874
ChEBI: 2667
LigandBox: D00809
J-GLOBAL: J375.855I
